MNXR163783: reaction in the MetaNetX namespace

Reaction: urea-1-carboxylate + CO2 = H(+) + urea-1,3-dicarboxylate
Mass and charge balanced.
Compounds:
- urea-1-carboxylate (MNXM1122; chebi:15832), C2H3N2O3, charge -1, SMILES NC(=O)NC(=O)[O-]
- CO2 (MNXM13; chebi:16526), CO2, charge 0, SMILES O=C=O
- H(+) (MNXM1; mnx:PROTON), H, charge 1, SMILES [H+]
- urea-1,3-dicarboxylate (MNXM746892; chebi:142865), C3H2N2O5, charge -2, SMILES O=C([O-])NC(=O)NC(=O)[O-]

The same reaction in each source database:
- KEGG R12334: Urea-1,3-dicarboxylate <=> Urea-1-carboxylate + CO2
- MetaCyc RXN-20064: urea-1,3-dicarboxylate + H+ => urea-1-carboxylate + CO2
